# lpd-9, Protein LPD-9 (Caenorhabditis elegans)

Lipid-related gene in the LIPID MAPS Proteome Database (LMP008285). Gene ID 179477. UniProt Q22641, D5MCR9.

Synonyms: CELE_T21C9.5
GO process: lipid storage (IMP)